# kif2c (kinesin family member 2C S homeolog)

Organism: Xenopus laevis
Source: PhosphoSitePlus regulatory sites

Modified sites with a known effect (4):
- T95 phosphorylation: SQNHKRKtISKIPAP | function: molecular association, regulation; intracellular localization | process: cytoskeletal reorganization | other binding: DNA (disrupted) | PMID 17567953
- S110 phosphorylation: KEVAAKNsLLSESGA | function: molecular association, regulation; intracellular localization | process: cytoskeletal reorganization | other binding: DNA (induced) | PMID 17567953
- S196 phosphorylation: NNQGRRKsNIVKEME | function: molecular association, regulation; intracellular localization; protein conformation; activity, inhibited | process: cytoskeletal reorganization | protein binding: TUBB1 (disrupted) | other binding: DNA (disrupted) | PMID 17567953; 18434591; 24291095
- S719 phosphorylation: LQVEEQAsKQISKKK | function: intracellular localization | process: cytoskeletal reorganization | note: facilitates bipolar spindle formation | PMID 18434591

Protein type: Cancer Testis Antigen (CTA); Microtubule-binding; Motility/polarity/chemotaxis; Motor
UniProt: Q91636
